Type II interferon signaling (IFNG)
Organism: Rattus norvegicus. WikiPathways WP1289.
This pathway was inferred from Homo sapiens pathway WP619(r28124)] with a 94% conversion rate.
Classified as: type II interferon signaling pathway

Adapted from Raza et al. (2008). This pathway is initiated by IFNG binding to its receptor and a subsequent phosphorylation cascade involving a number of the JAK and STAT family of proteins. Several transcriptionally active complexes are formed (STAT1 homodimer, ISGF3 complex, STAT1:STAT1:IRF9 complex) and the pathway culminates with the transcriptional activation of target genes. [1]

How the pathway is wired:
- Ifngr1 -> B
- B -> Ifngr1:Ifngr2:Jak1:Jak2 complex
- Irf2 -> IFNA
- Irf2 -> Ifnb1
- Irf2 -> HLA-B
- Irf2 -> Nos2
- Irf2 -> OR
- Irf2 -> HIST2H4 (H4c14)
- Irf2 -> Psmb9
- Irf2 -> Gbp1
- Irf2 -> Tap1
- Irf2 -> Ciita
- OR -> P
- OR -> &
- P -> Irf8
- Irf8 -> HLA-B
- Irf8 -> OR
- Irf8 -> &
- Irf8 -> G1P3
- OR -> Oas1a
- & -> OR
- OR -> G1p2 (Isg15)
- & -> Il1b
- & -> Cybb
- Ifngr2 -> B
- Jak1 -> B
- Irf9 -> B
- B -> 2xStat1:Irf9 complex
- 2xStat1:Irf9 complex -> T
- T -> 2xStat1:Irf9 complex
- 2xStat1:Irf9 complex -> OR
- OR -> IFNA
- OR -> Ifnb1
- B -> Stat2:Stat1:2xIrf9 complex
- Stat2:Stat1:2xIrf9 complex -> T
- T -> Stat2:Stat1:2xIrf9 complex
- Stat2:Stat1:2xIrf9 complex -> OR
- Stat2:Stat1:2xIrf9 complex -> Eif2ak2
- Stat2:Stat1:2xIrf9 complex -> Cxcl10
- Stat2:Stat1:2xIrf9 complex -> Ifit2
- Jak2 -> B
- Stat2 -> OR
- Ifng -> O
- O -> 2xIfng complex
- 2xIfng complex -> B
- B -> Jak2:Ifngr2:Ifngr1:Jak1:Ifng complex
- Jak2:Ifngr2:Ifngr1:Jak1:Ifng complex -> AP
- AP -> [P] (Ifngr2:Ifng:Jak1:Jak2:Ifngr1 complex)
- [P] (Ifngr2:Ifng:Jak1:Jak2:Ifngr1 complex) -> -P
- [P] (Ifngr2:Ifng:Jak1:Jak2:Ifngr1 complex) -> P
- -P -> Jak2:Ifngr2:Ifngr1:Jak1:Ifng complex
- P -> Stat1
- Stat1 -> B
- Stat1 -> O
- B -> Stat2:Stat1 complex
- Stat2:Stat1 complex -> B
- O -> 2xStat1 complex
- 2xStat1 complex -> B
- 2xStat1 complex -> P
- P -> [P] (2xStat1 complex)
- [P] (2xStat1 complex) -> T
- T -> [P] (2xStat1 complex)
- [P] (2xStat1 complex) -> P
- P -> [P] [P] (2xStat1 complex)
- [P] [P] (2xStat1 complex) -> Irf1
- [P] [P] (2xStat1 complex) -> Cxcl9
- [P] [P] (2xStat1 complex) -> Icam1
- Stat2 -> B
- Irf8 -> P
- Socs3 -> OR
- OR -> AP
- Socs1 -> OR
- Irf4 -> &
- Sfpi1 (Spi1) -> &
- Stat1 -> P
- Ptpn11 -> -P
- Reg1a -> P
- Prkcd -> P

Members (34): Ifng, Ifngr1, Ifngr2, Jak1, Jak2, Socs3, Socs1, Ptpn11, Stat1, Stat2, Irf9, Prkcd, Reg1a, Irf4, Spi1, Ifnb1, Nos2, Gbp1, H4c14, Psmb9, Tap1, Oas1a, Cxcl10, Ciita, Cybb, Il1b, Ifit2, Eif2ak2, Irf1, Icam1, Cxcl9, Isg15, Irf8, Irf2

Diagram labels: Cytoplasm; Nucleus; Extracellular Space; Plasma Membrane
References:
- Raza S et al. (2008) A logic-based diagram of signalling pathways central to macrophage activation. BMC Syst Biol. PMID 18433497